Organism: Homo sapiens
Source: iTALK, subclass

Members (164):
- ACKR1, ACKR2, ACKR3, ACKR4, ADRB2, CCL1, CCL11, CCL13, CCL14, CCL15, CCL16, CCL17, CCL18, CCL19, CCL2, CCL20, CCL21, CCL22, CCL23, CCL24, CCL25, CCL26, CCL27, CCL28, CCL3, CCL3L1, CCL4, CCL5, CCL7, CCL8, CCR1, CCR10, CCR2, CCR3, CCR4, CCR5, CCR6, CCR7, CCR8, CCR9, CCRL2, CD28, CD4, CD48, CD53, CD79A, CSF1R, CSF2RB, CX3CL1, CX3CR1
- CXCL1, CXCL10, CXCL11, CXCL12, CXCL13, CXCL16, CXCL2, CXCL3, CXCL5, CXCL6, CXCL8, CXCL9, CXCR1, CXCR2, CXCR3, CXCR4, CXCR5, CXCR6, ERG28, F3, GPR75, GRIN2C, GRIN2D, GYPE, HRH4, HTR2A, IL10, IL10RA, IL10RB, IL11, IL11RA, IL12A, IL12B, IL12RB1, IL12RB2, IL13, IL13RA1, IL13RA2, IL15, IL15RA, IL16, IL17A, IL17B, IL17F, IL17RA, IL17RB, IL17RC, IL18, IL18R1, IL18RAP
- IL19, IL1A, IL1B, IL1F10, IL1R1, IL1R2, IL1RAP, IL1RAPL1, IL1RL2, IL1RN, IL2, IL20, IL20RA, IL20RB, IL21, IL21R, IL22, IL22RA1, IL22RA2, IL23A, IL23R, IL24, IL25, IL26, IL27, IL27RA, IL2RA, IL2RB, IL2RG, IL3, IL31, IL31RA, IL34, IL3RA, IL4, IL4R, IL5, IL5RA, IL6, IL6R, IL6ST, IL7, IL7R, IL9, IL9R, ITGB1, KCNA3, KCND1, KCND2, KCNJ10
- KCNJ15, KCNJ4, KDR, NGFR, OPRD1, OSMR, PPBP, SDC1, SDC2, SDC3, SDC4, SIRPG, XCL1, XCR1

Category: cytokine